Reaction: hydrolyzed Galactomannan = Galactomannan + H2O
Not balanced or not checked.
Compounds:
- hydrolyzed Galactomannan (MNXM167945; sabiorkM:21225)
- Galactomannan (MNXM17986; keggC:C00883), C18H32O16, charge 0, SMILES OC[C@H]1O[C@H](OC[C@H]2O[C@@H](O)[C@@H](O)[C@@H](O)[C@@H]2O[C@@H]2O[C@H](CO)[C@@H](O)[C@H](O)[C@@H]2O)[C@H](O)[C@@H](O)[C@H]1O
- H2O (WATER; mnx:WATER), H2O, charge 0, SMILES [H]O[H]

The same reaction in each source database:
- SABIO-RK: H2O + Galactomannan = hydrolyzed Galactomannan

Names: mannan endo-1,4-beta-mannosidase
EC numbers: 3.2.1.78 (mannan endo-1,4-beta-mannosidase)
Source identifiers: SABIO-RK 7166
MetaNetX MNXR133242
